Type: protein
Organism: Homo sapiens

Curated causal relations that act on it:
1. DZIP3 (E3 ubiquitin-protein ligase DZIP3) up-regulates the activity of [this protein] by monoubiquitination at Lys119 (IQAVLLPkKTESHHK).
  Evidence (PMID 18206970; Homo sapiens, HEK-293 cell): 2A-HUB catalyzes monoubiquitination of H2A at lysine 119, functioning as a combinatoric component of the repression machinery required for specific gene regulation programs. Thus, 2A-HUB mediates a selective repression of a specific set of chemokine genes in macrophages, critically modulating migratory responses to TLR activation. H2A monoubiquitination acts to prevent FACT recruitment at the transcriptional promoter region, blocking RNA polymerase II release at the early stage of elongation.
2. SLBP (Histone RNA hairpin-binding protein) increases the expression of [this protein] by translation regulation.
  Evidence (PMID 19155325; Homo sapiens, U2-OS cell): Synthesis of mature histone mRNA requires only a single processing reaction: an endonucleolytic cleavage between a conserved stem-loop and a purine-rich downstream element to form the 3' end. The stem-loop binding protein (SLBP) is required for processing, and following processing, histone mRNA is transported to the cytoplasm, where SLBP participates in translation of the histone mRNA We used radiolabeled probes generated by PCR targeting the open reading frame (ORF) to detect histones H2A, H2B, H3, H4, and H1 and used 7SK snRNA as a loading control (Fig. 2A). The abundance of histone H2A, H2B, H3, and H4 mRNAs is reduced to 37% to 70% of control levels in the SLBP knockdown cells when compared to the C2 control.

Regulated entity: H2AC12
Identifier: Q96KK5
Protein name: Histone H2A type 1-H